References for THE Aryl Urea-modified Fatty Acid (AUFA) Family (TC 2.B.124)

York, E., D.A. McNaughton, D.S. Gertner, P.A. Gale, M. Murray, and T. Rawling. (2024). Expanding the π-system of Fatty Acid-Anion Transporter Conjugates Modulates Their Mechanism of Proton Transport and Mitochondrial Uncoupling Activity. Chemistry e202400931. [Epub: Ahead of Print]